MNXR150046: reaction in the MetaNetX namespace

Reaction: (2S)-liquiritigenin + a reduced flavin + O2 = (2S)-6,7,4'-trihydroxyflavanone + an oxidized flavin + H2O
Not balanced or not checked.
Compounds:
- (2S)-liquiritigenin (MNXM1370925; chebi:28777), C15H12O4, charge 0, SMILES O=C1C[C@@H](C2=CC=C(O)C=C2)OC2=C1C=CC(O)=C2
- a reduced flavin (MNXM728238; chebi:62787), C12H11N4O2*, charge 0, SMILES [*]N1C2=CC(C)=C(C)C=C2NC2=C1NC(=O)NC2=O
- O2 (MNXM735438; chebi:15379), O2, charge 0, SMILES O=O
- (2S)-6,7,4'-trihydroxyflavanone (MNXM5563; metacycM:CPD-6996), C15H12O5, charge 0, SMILES O=C1C[C@@H](C2=CC=C(O)C=C2)OC2=CC(O)=C(O)C=C12
- an oxidized flavin (MNXM729100; chebi:60531), C12H8N4O2*, charge -1, SMILES [*]N1C2=CC(C)=C(C)C=C2N=C2C(=O)[N-]C(=O)N=C21
- H2O (WATER; mnx:WATER), H2O, charge 0, SMILES [H]O[H]
EC numbers: 1.14.14

The same reaction in each source database:
- MetaCyc RXN-7654: (2S)-liquiritigenin + a reduced [NADPH-hemoprotein reductase] + dioxygen => (2S)-6,7,4'-trihydroxyflavanone + an oxidized [NADPH-hemoprotein reductase] + H2O
